N(6),N(6)-dimethyl-L-lysyl(9)-[histone H3] + 2-oxoglutarate + O2 = N(6)-methyl-L-lysyl(9)-[histone H3] + formaldehyde + succinate + CO2
Rhea reaction RHEA:60192

Left side:
- N(6),N(6)-dimethyl-L-lysyl(9)-[histone H3]: GENERIC:15541; reactive part N(6),N(6)-dimethyl-L-lysine residue (CHEBI:61976, position 9)
- 2-oxoglutarate [2-oxoglutarate(2−)]: CHEBI:16810; formula C5H4O5, charge -2; SMILES O=C([O-])CCC(=O)C(=O)[O-]
- O2 [dioxygen]: CHEBI:15379; formula O2, charge 0; SMILES O=O
Right side:
- N(6)-methyl-L-lysyl(9)-[histone H3]: GENERIC:15542; reactive part N(6)-methyl-L-lysine residue (CHEBI:61929, position 9)
- formaldehyde: CHEBI:16842; formula CH2O, charge 0; SMILES C=O
- succinate [succinate(2−)]: CHEBI:30031; formula C4H4O4, charge -2; SMILES O=C([O-])CCC(=O)[O-]
- CO2 [carbon dioxide]: CHEBI:16526; formula CO2, charge 0; SMILES O=C=O
Reaction SMILES (left to right): *N[C@@H](CCCC[NH+](C)C)C(*)=O.O=C([O-])CCC(=O)C(=O)[O-].O=O>>*N[C@@H](CCCC[NH2+]C)C(*)=O.[H]C([H])=O.O=C([O-])CCC(=O)[O-].O=C=O
Status: approved, chemically balanced.
Cross-references: MetaCyc RXN-20629
Comment: RHEA:60192 part of RHEA:60188 RHEA:60192 part of RHEA:60200
Specific form of: N(6),N(6)-dimethyl-L-lysyl-[protein] + 2-oxoglutarate + O2 = N(6)-methyl-L-lysyl-[protein] + formaldehyde + succinate + CO2 (RHEA:61948)

Enzymes curated in Swiss-Prot (11 proteins, 5 organisms):
- Arabidopsis thaliana (Mouse-ear cress): JMJ27, Lysine-specific demethylase JMJ27 (Q8VYB9; physiological direction left-to-right; experimental; PMID:28650521, PMID:34197643); JMJ25, Lysine-specific demethylase JMJ25 (Q9SSE9; physiological direction left-to-right; experimental; PMID:18218897)
- Homo sapiens (Human): KDM4E, Lysine-specific demethylase 4E (B2RXH2; physiological direction left-to-right; curator inference; PMID:21914792); KDM1A, Lysine-specific histone demethylase 1A (O60341; physiological direction left-to-right; experimental; PMID:16079795); PHF2, Lysine-specific demethylase PHF2 (O75151; physiological direction left-to-right; experimental; PMID:21532585); PHF8, Histone lysine demethylase PHF8 (Q9UPP1; physiological direction left-to-right; experimental; PMID:20101266, PMID:20208542, PMID:20346720)
- Danio rerio (Zebrafish) (Brachydanio rerio): phf8, Histone lysine demethylase PHF8 (P0CH95; physiological direction left-to-right; by similarity)
- Mus musculus (Mouse): Kdm1a, Lysine-specific histone demethylase 1A (Q6ZQ88; physiological direction left-to-right; by similarity); Phf8, Histone lysine demethylase PHF8 (Q80TJ7; physiological direction left-to-right; by similarity); Phf2, Lysine-specific demethylase PHF2 (Q9WTU0; physiological direction left-to-right; by similarity)
- Rattus norvegicus (Rat): Kdm1a, Lysine-specific histone demethylase 1A (A0A8I6G2K8; physiological direction left-to-right; by similarity)

Literature: PMID:20208542, PMID:24009392, PMID:24334705, PMID:17938240, PMID:16603237
